# CUL3
Type: protein
Organism: Homo sapiens
Identifier: Q13618
Protein name: Cullin-3

Targets:
1. CUL3 up-regulates the activity of ARIH1 by binding. PMID 24076655
2. CUL3 up-regulates the activity of KCTD10 by binding. PMID 19782033
3. CUL3 up-regulates the activity of KCTD13 by binding. PMID 19782033
4. CUL3 up-regulates the activity of LZTR1 by binding. PMID 31337872
5. CUL3 up-regulates the activity of TNFAIP1 by binding. PMID 19782033
6. CUL3 is a component of CUL3-RBX1-KEAP1 (complex). PMID 24138990
7. CUL3 is a component of Cullin 3-RBX1-Skp1 (complex). PMID 16547521
8. CUL3 destabilizes HSF2 by ubiquitination. PMID 19768582
9. CUL3 down-regulates the quantity of MAP1B by ubiquitination. PMID 18680552
10. CUL3 down-regulates the quantity of MAP1S by ubiquitination. PMID 18680552
11. CUL3 destabilizes RHOA by ubiquitination. PMID 19782033
12. CUL3 down-regulates the quantity of TBCB by ubiquitination. PMID 18680552